Organism: Thermotoga petrophila (strain ATCC BAA-488 / DSM 13995 / JCM 10881 / RKU-1)

Member: Extracellular endo-alpha-(1->5)-L-arabinanase, gene Tpet_0637, UniProt A5IKD4, EC 3.2.1.99
  Endohydrolysis of (1->5)-alpha-arabinofuranosidic linkages in (1->5)-arabinans. PMID:20678476
  Cofactors: Ca(2+)
  Location: Secreted
  Function: Involved in the degradation of arabinan and is a key enzyme in the complete degradation of the plant cell wall. Catalyzes the internal cleavage of alpha-(1->5)-L-arabinofuranosyl residues in different arabinan-containing polysaccharides, and releases arabinotriose and arabinobiose as end products. It acts on branched arabinan (from sugar beet), but more slowly when compared to linear or debranched arabinan.

Pathway: L-arabinan degradation (glycan metabolism) in Thermotoga petrophila (strain ATCC BAA-488 / DSM 13995 / JCM 10881 / RKU-1).
